MetaCyc pathway: allantoin degradation to glyoxylate II

4 reactions in ModelSEED biochemistry, ordered through shared intermediates.

1. rxn15334 | (S)(+)-Allantoin amidohydrolase | H2O + (S)(+)-Allantoin <=> H+ + Allantoate | EC 3.5.2.5
2. rxn01747 | allantoate amidinohydrolase (decarboxylating) | H2O + 2 H+ + Allantoate => CO2 + NH3 + Ureidoglycine | EC 3.5.3.9
3. rxn03842 | Ureidoglycine aminohydrolase | H2O + Ureidoglycine => NH3 + Ureidoglycolate | EC 3.5.3.-, 3.5.3.26
4. rxn00327 | (S)-ureidoglycolate amidohydrolase (decarboxylating) | H2O + 2 H+ + Ureidoglycolate => CO2 + 2 NH3 + Glyoxalate | EC 3.5.1.116, 3.5.3.19

Classes: Allantoin Degradation; Amine and Polyamine Degradation; Degradation/Utilization/Assimilation

Contained in: superpathway of allantoin degradation in plants

Contains: allantoin degradation to ureidoglycolate II (ammonia producing)